11 reactions in ModelSEED biochemistry, ordered through shared intermediates.

1. farnesyl-diphosphate:farnesyl-diphosphate farnesyltransferase (rxn00498): 2 Farnesyldiphosphate => PPi + Presqualene diphosphate. EC 2.5.1.-, 2.5.1.103, 2.5.1.21, 2.5.1.96
2. presqualene-diphosphate diphosphate-lyase (15-cis-4,4'-diapophytoene-forming) (rxn16635): Presqualene diphosphate <=> PPi + Dehydrosqualene. EC 2.5.1.96
3. 4,4'-diapophytoene:FAD oxidoreductase (rxn16593): FADH2 + 4,4'-Diaponeurosporene => FAD + 4,4'-Diapo-zeta-carotene. EC 1.3.8.2
4. 4,4'-diapophytoene:FAD oxidoreductase (rxn16592): FADH2 + 4,4'-Diapo-zeta-carotene => FAD + 4,4'-Diapophytofluene. EC 1.3.8.2
5. 4,4'-diapophytoene:FAD oxidoreductase (rxn16565): FADH2 + 4,4'-Diapophytofluene => FAD + Dehydrosqualene. EC 1.3.8.2
6. diaponeurosporene oxygenase (rxn25489): O2 + 4,4'-Diaponeurosporene + Donor-H2 <=> H2O + 4,4'-Diaponeurosporen-4-al + Acceptor. EC 1.14.99.-
7. 4,4'-diaponeurosporenal dehydrogenase (rxn25490): H2O + NAD + 4,4'-Diaponeurosporen-4-al => NADH + 2 H+ + 4,4'-Diaponeurosporenic acid. EC 1.1.1.-, 1.2.1.M7; dG'0 -8.6 +/- 0.4 kcal/mol (eQuilibrator)
8. RXN-9308.c (rxn25491): H+ + 4,4'-Diaponeurosporenic acid + NDP-glucoses <=> Glycosyl-4,4'-diaponeurosporenoate + Nucleoside-Diphosphates. EC 2.4.1.M33
9. unnamed reaction (rxn48364): Glycosyl-4,4'-diaponeurosporenoate + 12-methyltetradecanoyl-coA <=> CoA + Staphyloxanthin. EC 2.3.1.M49; dG'0 -1.3 +/- 0.6 kcal/mol (eQuilibrator)
10. RXN-9309.c (rxn11685): Staphyloxanthin => Glycosyl-4,4'-diaponeurosporenoate + 12-Methyltetradecanoic acid. EC 2.3.1.-
11. unnamed reaction (rxn44781): 2 O2 + 4,4'-Diaponeurosporene + 2 Donor-H2 <=> 3 H2O + 4,4'-Diaponeurosporen-4-al + 2 Acceptor. EC 1.14.99.M5

Name of this MetaCyc pathway: staphyloxanthin biosynthesis
Classes: C30 Carotenoid Biosynthesis; Triterpenoid Biosynthesis; Carotenoid Biosynthesis; Terpenoid Biosynthesis; Secondary Metabolite Biosynthesis